Reaction: NADH + H+ + 3-Cyanobenzaldehyde <-> NAD+ + 3-Cyanobenzyl alcohol (SABIO-RK)

Candida tenuis: aldehyde reductase (EC 1.1.1.21).
  NADH + H+ + 3-Cyanobenzaldehyde => 3-Cyanobenzyl alcohol + NAD+; rate law Michaelis-Menten; recombinant; pH 7, 25 °C; Km(3-Cyanobenzaldehyde) 0.0018 ± 0.0001 M, kcat/Km(3-Cyanobenzaldehyde) 1.064e+04 M^-1 s^-1, kcat 19.6 ± 0.7 s^-1, concentration(NADH) 0.0002 M, concentration(3-Cyanobenzaldehyde) 0.00036 to 0.009 M, concentration(unknown compound) 2e-08 M